CTBP1-DT (Homo sapiens): relations recorded in Comparative Toxicogenomics Database

CTBP1-DT is affected by Arsenic [PMID 25304211]; aristolochic acid A [PMID 33212167]; benzo[a]pyrene [PMID 27901495]; bisphenol A [PMID 25047013]; bortezomib [PMID 20977926]; cobalt dichloride [PMID 19320972]; copper(II) sulfate [PMID 19549813]; cyclosporin A [PMID 20106945]; dicrotophos [PMID 28302478]; disodium selenite [PMID 18175754]; paracetamol [PMID 26690555].